Proposed initial steps in the anoxic cholesterol metabolic pathway in S
Study of Anoxic and Oxic Cholesterol Metabolism by Sterolibacterium denitrificans . Yin-Ru Chiang, et al. J Bacteriol. 2008 Feb;190(3):905-914. PMC2223586, F1

Proposed initial steps in the anoxic cholesterol metabolic pathway in S. denitrificans.

Possible Homo sapiens genes, matched automatically to the figure's text: TCEA1
